MNXR137050: D-Glucosamine transport via proton antiport

Reaction: PMF [side 1] + beta-D-glucosamine [side 2] = PMF [side 2] + beta-D-glucosamine [side 1]
Mass and charge balanced. Transport between compartments.
Compounds:
- PMF (MNXM01; mnx:PMF), H, charge 1, SMILES [H+]
- beta-D-glucosamine (MNXM1105684; chebi:28393), C6H13NO5, charge 0, SMILES N[C@@H]1[C@@H](O)[C@H](O)[C@@H](CO)O[C@H]1O

The same reaction in each source database:
- ModelSEED rxn12526 (D-Glucosamine transport via proton antiport): H+ [inside] + GLUM [outside] = H+ [outside] + GLUM [inside]
